Serine decarboxylase (serine decarboxylase, SDC, UniProt Q9MA74)

Organism: Arabidopsis thaliana
Cofactors: Pyridoxal 5'-phosphate
EC: 4.1.1.-

Reactions catalysed:
L-Serine + Hydrogen Ion => Ethanolamine + Carbon dioxide

Function:
Serine decarboxylase is an enzyme found in the cytosol that catalyzes the biosynthesis of ethanolamine from serine. It is highly specific for L-serine and does not attack D-serine, L-phosphoserine, phosphatidylserine, L-histidine L-glutamate L-tyrosine or L-tryptophan. Decarboxylation of free serine is the major source of ethanolamine production in plants and ethanolamine metabolism is crucial for the synthesis of choline, phosphatidylethanolamine (PE) and phosphatidylcholine (PC), and thus for plant growth (Uniprot ID: Q9MA74). It requires pyridoxal 5'-phosphate as a cofactor.